ModelSEED biochemistry: EC 3.6.3 (part 4 of 11)

925 reactions.

ADP [inside] + Phosphate [inside] + 4 H+ [outside] <=> H2O [inside] + ATP [inside] + 3 H+ [inside]
  coupling factors (F0, F1 and CF1), rxn10042; EC 3.6.3.14, 7.1.2.2; dG'0 6.2 +/- 0.0 kcal/mol (openTECR); MetaCyc ATPSYN-RXN; BiGG ATPS4r, ATPS4rpp; also called ATP phosphohydrolase (H+-transporting); ATP synthase; ATP synthase (four protons for one ATP); ATPASE; obsolete duplicate of rxn08173, rxn27727, rxn38049, rxn38050, rxn38051
ADP [inside] + Phosphate [inside] + 3 H+ [outside] <=> H2O [inside] + ATP [inside] + 2 H+ [inside]
  ATP synthase (three protons for one ATP), rxn13766; EC 3.6.3.14; dG'0 6.2 +/- 0.0 kcal/mol (openTECR); BiGG ATP1, ATPS3g, ATPS3m, ATPS3v; also called ATP synthase; ATP synthase subunit alpha; ATPS3r; ATPsynthase-threeprotonsforoneATP; obsolete duplicate of rxn09528, rxn09529, rxn09530
H2O [inside] + ATP [inside] + 3 H+ [inside] <=> ADP [inside] + Phosphate [inside] + 4 H+ [outside]
  coupling factors (F0, F1 and CF1), rxn27727; EC 3.6.3.14, 7.1.2.2; dG'0 -6.2 +/- 0.0 kcal/mol (openTECR); MetaCyc ATPSYN-RXN; BiGG ATPS4r, ATPS4rpp; also called ATP phosphohydrolase (H+-transporting); ATP synthase; ATP synthase (four protons for one ATP); ATPASE; obsolete duplicate of rxn08173, rxn10042, rxn38049, rxn38050, rxn38051
H2O [inside] + ATP [inside] + 3 H+ [inside] <=> ADP [inside] + Phosphate [inside] + 4 H+ [outside]
  ATPSYN-RXN.cd, rxn38049; EC 3.6.3.14, 7.1.2.2; dG'0 -6.2 +/- 0.0 kcal/mol (openTECR); MetaCyc ATPSYN-RXN; BiGG ATPS4r, ATPS4rpp; also called ATP phosphohydrolase (H+-transporting); ATP synthase; ATP synthase (four protons for one ATP); ATPASE; obsolete duplicate of rxn08173, rxn10042, rxn27727, rxn38050, rxn38051
H2O [inside] + ATP [inside] + 3 H+ [inside] <=> ADP [inside] + Phosphate [inside] + 4 H+ [outside]
  ATPSYN-RXN.cm, rxn38050; EC 3.6.3.14, 7.1.2.2; dG'0 -6.2 +/- 0.0 kcal/mol (openTECR); MetaCyc ATPSYN-RXN; BiGG ATPS4r, ATPS4rpp; also called ATP phosphohydrolase (H+-transporting); ATP synthase; ATP synthase (four protons for one ATP); ATPASE; obsolete duplicate of rxn08173, rxn10042, rxn27727, rxn38049, rxn38051
H2O [inside] + ATP [inside] + 3 H+ [inside] <=> ADP [inside] + Phosphate [inside] + 4 H+ [outside]
  ATPSYN-RXN.cn, rxn38051; EC 3.6.3.14, 7.1.2.2; dG'0 -6.2 +/- 0.0 kcal/mol (openTECR); MetaCyc ATPSYN-RXN; BiGG ATPS4r, ATPS4rpp; also called ATP phosphohydrolase (H+-transporting); ATP synthase; ATP synthase (four protons for one ATP); ATPASE; obsolete duplicate of rxn08173, rxn10042, rxn27727, rxn38049, rxn38050
H2O [inside] + ATP [inside] + Arsenite [inside] => ADP [inside] + Phosphate [inside] + H+ [inside] + Arsenite [outside]
  arsenite efflux via ATP hydrolysis (periplasm), rxn08163; EC 3.6.3.16, 7.3.2.h; dG'0 -6.3 +/- 0.1 kcal/mol (eQuilibrator); MetaCyc 3.6.3.16-RXN; BiGG ASO3t8pp; Rhea 11348, 11349, 11350, 11351; also called 3.6.3.16-RXN.cd; 3.6.3.16-RXN.ce; ATP phosphohydrolase (arsenite-exporting); arsenical pump-driving ATPase
H2O [inside] + ATP [inside] + Arsenite [inside] => ADP [inside] + Phosphate [inside] + H+ [inside] + Arsenite [outside]
  arsenite-transporting ATPase, rxn18356; EC 3.6.3.16, 7.3.2.h; dG'0 -6.3 +/- 0.1 kcal/mol (eQuilibrator); MetaCyc 3.6.3.16-RXN; BiGG ASO3t8pp; Rhea 11348, 11349, 11350, 11351; also called 3.6.3.16-RXN.cd; 3.6.3.16-RXN.ce; ATP phosphohydrolase (arsenite-exporting); arsenical pump-driving ATPase; obsolete duplicate of rxn08163, rxn27589, rxn37992, rxn38858
H2O [inside] + ATP [inside] + Arsenite [inside] => ADP [inside] + Phosphate [inside] + H+ [inside] + Arsenite [outside]
  3.6.3.16-RXN.ce, rxn27589; EC 3.6.3.16, 7.3.2.h; dG'0 -6.3 +/- 0.1 kcal/mol (eQuilibrator); MetaCyc 3.6.3.16-RXN; BiGG ASO3t8pp; Rhea 11348, 11349, 11350, 11351; also called 3.6.3.16-RXN.cd; ATP phosphohydrolase (arsenite-exporting); arsenical pump-driving ATPase; arsenical resistance ATPase; obsolete duplicate of rxn08163, rxn18356, rxn37992, rxn38858
H2O [inside] + ATP [inside] + Arsenite [inside] => ADP [inside] + Phosphate [inside] + H+ [inside] + Arsenite [outside]
  3.6.3.16-RXN.cd, rxn37992; EC 3.6.3.16, 7.3.2.h; dG'0 -6.3 +/- 0.1 kcal/mol (eQuilibrator); MetaCyc 3.6.3.16-RXN; BiGG ASO3t8pp; Rhea 11348, 11349, 11350, 11351; also called 3.6.3.16-RXN.ce; ATP phosphohydrolase (arsenite-exporting); arsenical pump-driving ATPase; arsenical resistance ATPase; obsolete duplicate of rxn08163, rxn18356, rxn27589, rxn38858
H2O [inside] + ATP [inside] + Arsenite [inside] => ADP [inside] + Phosphate [inside] + H+ [inside] + Arsenite [outside]
  arsenite-transporting ATPase, rxn38858; EC 3.6.3.16, 7.3.2.h; dG'0 -6.3 +/- 0.1 kcal/mol (eQuilibrator); MetaCyc 3.6.3.16-RXN; BiGG ASO3t8pp; Rhea 11348, 11349, 11350, 11351; also called 3.6.3.16-RXN.cd; 3.6.3.16-RXN.ce; ATP phosphohydrolase (arsenite-exporting); arsenical pump-driving ATPase; obsolete duplicate of rxn08163, rxn18356, rxn27589, rxn37992
H2O [inside] + ATP [inside] + D-Ribose [outside] => ADP [inside] + Phosphate [inside] + H+ [inside] + D-Ribose [inside]
  monosaccharide-transporting ATPase, rxn05160; EC 3.6.3.17; dG'0 -6.3 +/- 0.1 kcal/mol (eQuilibrator); MetaCyc 3.6.3.17-RXN; BiGG RIBabc, RIBabcpp; Rhea 29903, 29904, 29905, 29906; also called ATP phosphohydrolase (monosaccharide-importing); D-Ribose ABC transport; D-ribose transport via ABC system
H2O [inside] + ATP [inside] + D-Allose [outside] => ADP [inside] + Phosphate [inside] + H+ [inside] + D-Allose [inside]
  monosaccharide-transporting ATPase, rxn05185; EC 3.6.3.17, 7.5.2.i; dG'0 -6.3 +/- 0.1 kcal/mol (eQuilibrator); MetaCyc 3.6.3.17-RXN, ABC-42-RXN; BiGG ALLabcpp; Rhea 29799, 29800, 29801, 29802; also called ABC-42-RXN.cp; ATP phosphohydrolase (monosaccharide-importing); D-Allose ABC transport; D-allose transport via ABC system
H2O [inside] + ATP [inside] + Thyminose [outside] => ADP [inside] + Phosphate [inside] + H+ [inside] + Thyminose [inside]
  monosaccharide-transporting ATPase, rxn05549; EC 3.6.3.17; dG'0 -6.3 +/- 0.1 kcal/mol (eQuilibrator); MetaCyc 3.6.3.17-RXN; also called ATP phosphohydrolase (monosaccharide-importing); Deoxyribose transport via ABC system
H2O [inside] + ATP [inside] + D-Allose [outside] => ADP [inside] + Phosphate [inside] + H+ [inside] + D-Allose [inside]
  ABC-42-RXN.cp, rxn08112; EC 3.6.3.17, 7.5.2.i; dG'0 -6.3 +/- 0.1 kcal/mol (eQuilibrator); MetaCyc 3.6.3.17-RXN, ABC-42-RXN; BiGG ALLabcpp; Rhea 29799, 29800, 29801, 29802; also called ATP phosphohydrolase (monosaccharide-importing); D-Allose ABC transport; D-allose transport via ABC system; monosaccharide-transporting ATPase; obsolete duplicate of rxn05185
H2O [inside] + ATP [inside] + D-Ribose [outside] => ADP [inside] + Phosphate [inside] + H+ [inside] + D-Ribose [inside]
  D-ribose transport via ABC system (periplasm), rxn09227; EC 3.6.3.17; dG'0 -6.3 +/- 0.1 kcal/mol (eQuilibrator); MetaCyc 3.6.3.17-RXN; BiGG RIBabc, RIBabcpp; Rhea 29903, 29904, 29905, 29906; also called ATP phosphohydrolase (monosaccharide-importing); D-Ribose ABC transport; D-ribose transport via ABC system; monosaccharide-transporting ATPase; obsolete duplicate of rxn05160
H2O [inside] + ATP [inside] + Monosaccharides [outside] => ADP [inside] + Phosphate [inside] + H+ [inside] + Monosaccharides [inside]
  monosaccharide-transporting ATPase, rxn18357; EC 3.6.3.17; dG'0 -6.3 +/- 0.1 kcal/mol (eQuilibrator); MetaCyc 3.6.3.17-RXN; also called ATP phosphohydrolase (monosaccharide-importing)
H2O [inside] + ATP [inside] + Deoxynojirimycin [outside] => ADP [inside] + Phosphate [inside] + H+ [inside] + Deoxynojirimycin [inside]
  monosaccharide-transporting ATPase, rxn18358; EC 3.6.3.17; dG'0 -6.3 +/- 0.1 kcal/mol (eQuilibrator); MetaCyc 3.6.3.17-RXN; also called ATP phosphohydrolase (monosaccharide-importing)
H2O [inside] + ATP [inside] + 1-deoxyxylonojirimycin [outside] => ADP [inside] + Phosphate [inside] + H+ [inside] + 1-deoxyxylonojirimycin [inside]
  monosaccharide-transporting ATPase, rxn18359; EC 3.6.3.17; dG'0 -6.3 +/- 0.1 kcal/mol (eQuilibrator); MetaCyc 3.6.3.17-RXN; also called ATP phosphohydrolase (monosaccharide-importing)
H2O [inside] + ATP [inside] + alpha-D-Galactose [outside] => ADP [inside] + Phosphate [inside] + H+ [inside] + alpha-D-Galactose [inside]
  monosaccharide-transporting ATPase, rxn18360; EC 3.6.3.17; dG'0 -6.3 +/- 0.1 kcal/mol (eQuilibrator); MetaCyc 3.6.3.17-RXN; also called ATP phosphohydrolase (monosaccharide-importing)
H2O [inside] + ATP [inside] + alpha-D-Glucose [outside] => ADP [inside] + Phosphate [inside] + H+ [inside] + alpha-D-Glucose [inside]
  monosaccharide-transporting ATPase, rxn18361; EC 3.6.3.17; dG'0 -6.3 +/- 0.1 kcal/mol (eQuilibrator); MetaCyc 3.6.3.17-RXN; also called ATP phosphohydrolase (monosaccharide-importing)
H2O [inside] + ATP [inside] + D-Altrose [outside] => ADP [inside] + Phosphate [inside] + H+ [inside] + D-Altrose [inside]
  monosaccharide-transporting ATPase, rxn18362; EC 3.6.3.17; dG'0 -6.3 +/- 0.1 kcal/mol (eQuilibrator); MetaCyc 3.6.3.17-RXN; also called ATP phosphohydrolase (monosaccharide-importing)
H2O [inside] + ATP [inside] + alpha-L-arabinopyranose [outside] => ADP [inside] + Phosphate [inside] + H+ [inside] + alpha-L-arabinopyranose [inside]
  monosaccharide-transporting ATPase, rxn18363; EC 3.6.3.17; dG'0 -6.3 +/- 0.1 kcal/mol (eQuilibrator); MetaCyc 3.6.3.17-RXN; also called ABC-2-RXN.cp; ATP phosphohydrolase (monosaccharide-importing)
H2O [inside] + ATP [inside] + beta-D-Fructose [outside] => ADP [inside] + Phosphate [inside] + H+ [inside] + beta-D-Fructose [inside]
  monosaccharide-transporting ATPase, rxn18364; EC 3.6.3.17; dG'0 -6.3 +/- 0.1 kcal/mol (eQuilibrator); MetaCyc 3.6.3.17-RXN; also called ATP phosphohydrolase (monosaccharide-importing)
H2O [inside] + ATP [inside] + beta-D-Xylose [outside] => ADP [inside] + Phosphate [inside] + H+ [inside] + beta-D-Xylose [inside]
  monosaccharide-transporting ATPase, rxn18365; EC 3.6.3.17; dG'0 -6.3 +/- 0.1 kcal/mol (eQuilibrator); MetaCyc 3.6.3.17-RXN; also called ATP phosphohydrolase (monosaccharide-importing)
H2O [inside] + ATP [inside] + beta-L-arabinopyranose [outside] => ADP [inside] + Phosphate [inside] + H+ [inside] + beta-L-arabinopyranose [inside]
  monosaccharide-transporting ATPase, rxn18366; EC 3.6.3.17; dG'0 -6.3 +/- 0.1 kcal/mol (eQuilibrator); MetaCyc 3.6.3.17-RXN; also called ATP phosphohydrolase (monosaccharide-importing)
H2O [inside] + ATP [inside] + Kanosamine [outside] => ADP [inside] + Phosphate [inside] + H+ [inside] + Kanosamine [inside]
  monosaccharide-transporting ATPase, rxn18367; EC 3.6.3.17; dG'0 -6.3 +/- 0.1 kcal/mol (eQuilibrator); MetaCyc 3.6.3.17-RXN; also called ATP phosphohydrolase (monosaccharide-importing)
H2O [inside] + ATP [inside] + alpha-L-fucopyranose [outside] => ADP [inside] + Phosphate [inside] + H+ [inside] + alpha-L-fucopyranose [inside]
  monosaccharide-transporting ATPase, rxn18368; EC 3.6.3.17; dG'0 -6.3 +/- 0.1 kcal/mol (eQuilibrator); MetaCyc 3.6.3.17-RXN; also called ATP phosphohydrolase (monosaccharide-importing)
H2O [inside] + ATP [inside] + Quinovose [outside] => ADP [inside] + Phosphate [inside] + H+ [inside] + Quinovose [inside]
  monosaccharide-transporting ATPase, rxn18369; EC 3.6.3.17; dG'0 -6.3 +/- 0.1 kcal/mol (eQuilibrator); MetaCyc 3.6.3.17-RXN; also called ATP phosphohydrolase (monosaccharide-importing)
H2O [inside] + ATP [inside] + alpha-D-fructofuranose [outside] => ADP [inside] + Phosphate [inside] + H+ [inside] + alpha-D-fructofuranose [inside]
  monosaccharide-transporting ATPase, rxn18370; EC 3.6.3.17; dG'0 -6.3 +/- 0.1 kcal/mol (eQuilibrator); MetaCyc 3.6.3.17-RXN; also called ATP phosphohydrolase (monosaccharide-importing)
H2O [inside] + ATP [inside] + Fructose(pyranose) [outside] => ADP [inside] + Phosphate [inside] + H+ [inside] + Fructose(pyranose) [inside]
  monosaccharide-transporting ATPase, rxn18371; EC 3.6.3.17; dG'0 -6.3 +/- 0.1 kcal/mol (eQuilibrator); MetaCyc 3.6.3.17-RXN; also called ATP phosphohydrolase (monosaccharide-importing)
H2O [inside] + ATP [inside] + beta-D-fructopyranose [outside] => ADP [inside] + Phosphate [inside] + H+ [inside] + beta-D-fructopyranose [inside]
  monosaccharide-transporting ATPase, rxn18372; EC 3.6.3.17; dG'0 -6.3 +/- 0.1 kcal/mol (eQuilibrator); MetaCyc 3.6.3.17-RXN; also called ATP phosphohydrolase (monosaccharide-importing)
H2O [inside] + ATP [inside] + alpha-L-fructopyranose [outside] => ADP [inside] + Phosphate [inside] + H+ [inside] + alpha-L-fructopyranose [inside]
  monosaccharide-transporting ATPase, rxn18373; EC 3.6.3.17; dG'0 -6.3 +/- 0.1 kcal/mol (eQuilibrator); MetaCyc 3.6.3.17-RXN; also called ATP phosphohydrolase (monosaccharide-importing)
H2O [inside] + ATP [inside] + beta-L-fructopyranose [outside] => ADP [inside] + Phosphate [inside] + H+ [inside] + beta-L-fructopyranose [inside]
  monosaccharide-transporting ATPase, rxn18374; EC 3.6.3.17; dG'0 -6.3 +/- 0.1 kcal/mol (eQuilibrator); MetaCyc 3.6.3.17-RXN; also called ATP phosphohydrolase (monosaccharide-importing)
H2O [inside] + ATP [inside] + alpha-L-fructofuranose [outside] => ADP [inside] + Phosphate [inside] + H+ [inside] + alpha-L-fructofuranose [inside]
  monosaccharide-transporting ATPase, rxn18375; EC 3.6.3.17; dG'0 -6.3 +/- 0.1 kcal/mol (eQuilibrator); MetaCyc 3.6.3.17-RXN; also called ATP phosphohydrolase (monosaccharide-importing)
H2O [inside] + ATP [inside] + beta-L-fructofuranose [outside] => ADP [inside] + Phosphate [inside] + H+ [inside] + beta-L-fructofuranose [inside]
  monosaccharide-transporting ATPase, rxn18376; EC 3.6.3.17; dG'0 -6.3 +/- 0.1 kcal/mol (eQuilibrator); MetaCyc 3.6.3.17-RXN; also called ATP phosphohydrolase (monosaccharide-importing)
H2O [inside] + ATP [inside] + Neuraminic acid [outside] => ADP [inside] + Phosphate [inside] + H+ [inside] + Neuraminic acid [inside]
  monosaccharide-transporting ATPase, rxn18377; EC 3.6.3.17; dG'0 -6.3 +/- 0.1 kcal/mol (eQuilibrator); MetaCyc 3.6.3.17-RXN; also called ATP phosphohydrolase (monosaccharide-importing)
H2O [inside] + ATP [inside] + beta-L-mannose [outside] => ADP [inside] + Phosphate [inside] + H+ [inside] + beta-L-mannose [inside]
  monosaccharide-transporting ATPase, rxn18378; EC 3.6.3.17; dG'0 -6.3 +/- 0.1 kcal/mol (eQuilibrator); MetaCyc 3.6.3.17-RXN; also called ATP phosphohydrolase (monosaccharide-importing)
H2O [inside] + ATP [inside] + alpha-L-mannose [outside] => ADP [inside] + Phosphate [inside] + H+ [inside] + alpha-L-mannose [inside]
  monosaccharide-transporting ATPase, rxn18379; EC 3.6.3.17; dG'0 -6.3 +/- 0.1 kcal/mol (eQuilibrator); MetaCyc 3.6.3.17-RXN; also called ATP phosphohydrolase (monosaccharide-importing)
H2O [inside] + ATP [inside] + 2-oxo-2H-pyran [outside] => ADP [inside] + Phosphate [inside] + H+ [inside] + 2-oxo-2H-pyran [inside]
  monosaccharide-transporting ATPase, rxn18380; EC 3.6.3.17; dG'0 -6.3 +/- 0.1 kcal/mol (eQuilibrator); MetaCyc 3.6.3.17-RXN; also called ATP phosphohydrolase (monosaccharide-importing)
H2O [inside] + ATP [inside] + L-streptose [outside] => ADP [inside] + Phosphate [inside] + H+ [inside] + L-streptose [inside]
  monosaccharide-transporting ATPase, rxn18381; EC 3.6.3.17; dG'0 -6.3 +/- 0.1 kcal/mol (eQuilibrator); MetaCyc 3.6.3.17-RXN; also called ATP phosphohydrolase (monosaccharide-importing)
H2O [inside] + ATP [inside] + beta-D-lyxopyranose [outside] => ADP [inside] + Phosphate [inside] + H+ [inside] + beta-D-lyxopyranose [inside]
  monosaccharide-transporting ATPase, rxn18382; EC 3.6.3.17; dG'0 -6.3 +/- 0.1 kcal/mol (eQuilibrator); MetaCyc 3.6.3.17-RXN; also called ATP phosphohydrolase (monosaccharide-importing)
H2O [inside] + ATP [inside] + alpha-L-lyxopyranose [outside] => ADP [inside] + Phosphate [inside] + H+ [inside] + alpha-L-lyxopyranose [inside]
  monosaccharide-transporting ATPase, rxn18383; EC 3.6.3.17; dG'0 -6.3 +/- 0.1 kcal/mol (eQuilibrator); MetaCyc 3.6.3.17-RXN; also called ATP phosphohydrolase (monosaccharide-importing)
H2O [inside] + ATP [inside] + dideoxy-dihydrostreptose [outside] => ADP [inside] + Phosphate [inside] + H+ [inside] + dideoxy-dihydrostreptose [inside]
  monosaccharide-transporting ATPase, rxn18384; EC 3.6.3.17; dG'0 -6.3 +/- 0.1 kcal/mol (eQuilibrator); MetaCyc 3.6.3.17-RXN; also called ATP phosphohydrolase (monosaccharide-importing)
H2O [inside] + ATP [inside] + L-dihydrostreptose [outside] => ADP [inside] + Phosphate [inside] + H+ [inside] + L-dihydrostreptose [inside]
  monosaccharide-transporting ATPase, rxn18385; EC 3.6.3.17; dG'0 -6.3 +/- 0.1 kcal/mol (eQuilibrator); MetaCyc 3.6.3.17-RXN; also called ATP phosphohydrolase (monosaccharide-importing)
H2O [inside] + ATP [inside] + L-olivose [outside] => ADP [inside] + Phosphate [inside] + H+ [inside] + L-olivose [inside]
  monosaccharide-transporting ATPase, rxn18386; EC 3.6.3.17; dG'0 -6.3 +/- 0.1 kcal/mol (eQuilibrator); MetaCyc 3.6.3.17-RXN; also called ATP phosphohydrolase (monosaccharide-importing)
H2O [inside] + ATP [inside] + D-olivose [outside] => ADP [inside] + Phosphate [inside] + H+ [inside] + D-olivose [inside]
  monosaccharide-transporting ATPase, rxn18387; EC 3.6.3.17; dG'0 -6.3 +/- 0.1 kcal/mol (eQuilibrator); MetaCyc 3.6.3.17-RXN; also called ATP phosphohydrolase (monosaccharide-importing)
H2O [inside] + ATP [inside] + L-digitoxose [outside] => ADP [inside] + Phosphate [inside] + H+ [inside] + L-digitoxose [inside]
  monosaccharide-transporting ATPase, rxn18388; EC 3.6.3.17; dG'0 -6.3 +/- 0.1 kcal/mol (eQuilibrator); MetaCyc 3.6.3.17-RXN; also called ATP phosphohydrolase (monosaccharide-importing)
H2O [inside] + ATP [inside] + beta-D-arabinofuranose [outside] => ADP [inside] + Phosphate [inside] + H+ [inside] + beta-D-arabinofuranose [inside]
  monosaccharide-transporting ATPase, rxn18389; EC 3.6.3.17; dG'0 -6.3 +/- 0.1 kcal/mol (eQuilibrator); MetaCyc 3.6.3.17-RXN; also called ATP phosphohydrolase (monosaccharide-importing)
H2O [inside] + ATP [inside] + alpha-D-arabinofuranose [outside] => ADP [inside] + Phosphate [inside] + H+ [inside] + alpha-D-arabinofuranose [inside]
  monosaccharide-transporting ATPase, rxn18390; EC 3.6.3.17; dG'0 -6.3 +/- 0.1 kcal/mol (eQuilibrator); MetaCyc 3.6.3.17-RXN; also called ATP phosphohydrolase (monosaccharide-importing)
H2O [inside] + ATP [inside] + alpha-L-Arabinose [outside] => ADP [inside] + Phosphate [inside] + H+ [inside] + alpha-L-Arabinose [inside]
  monosaccharide-transporting ATPase, rxn18391; EC 3.6.3.17; dG'0 -6.3 +/- 0.1 kcal/mol (eQuilibrator); MetaCyc 3.6.3.17-RXN; also called ATP phosphohydrolase (monosaccharide-importing)
H2O [inside] + ATP [inside] + beta-L-Arabinose [outside] => ADP [inside] + Phosphate [inside] + H+ [inside] + beta-L-Arabinose [inside]
  monosaccharide-transporting ATPase, rxn18392; EC 3.6.3.17; dG'0 -6.3 +/- 0.1 kcal/mol (eQuilibrator); MetaCyc 3.6.3.17-RXN; also called ATP phosphohydrolase (monosaccharide-importing)
H2O [inside] + ATP [inside] + alpha-D-arabinopyranose [outside] => ADP [inside] + Phosphate [inside] + H+ [inside] + alpha-D-arabinopyranose [inside]
  monosaccharide-transporting ATPase, rxn18393; EC 3.6.3.17; dG'0 -6.3 +/- 0.1 kcal/mol (eQuilibrator); MetaCyc 3.6.3.17-RXN; also called ATP phosphohydrolase (monosaccharide-importing)
H2O [inside] + ATP [inside] + beta-D-arabinopyranose [outside] => ADP [inside] + Phosphate [inside] + H+ [inside] + beta-D-arabinopyranose [inside]
  monosaccharide-transporting ATPase, rxn18394; EC 3.6.3.17; dG'0 -6.3 +/- 0.1 kcal/mol (eQuilibrator); MetaCyc 3.6.3.17-RXN; also called ATP phosphohydrolase (monosaccharide-importing)
H2O [inside] + ATP [inside] + D-alpha-D-heptose [outside] => ADP [inside] + Phosphate [inside] + H+ [inside] + D-alpha-D-heptose [inside]
  monosaccharide-transporting ATPase, rxn18395; EC 3.6.3.17; dG'0 -6.3 +/- 0.1 kcal/mol (eQuilibrator); MetaCyc 3.6.3.17-RXN; also called ATP phosphohydrolase (monosaccharide-importing)
H2O [inside] + ATP [inside] + beta-D-Glucuronic acid [outside] => ADP [inside] + Phosphate [inside] + H+ [inside] + beta-D-Glucuronic acid [inside]
  monosaccharide-transporting ATPase, rxn18396; EC 3.6.3.17; dG'0 -6.3 +/- 0.1 kcal/mol (eQuilibrator); MetaCyc 3.6.3.17-RXN; also called ATP phosphohydrolase (monosaccharide-importing)
H2O [inside] + ATP [inside] + alpha-D-glucosamine [outside] => ADP [inside] + Phosphate [inside] + H+ [inside] + alpha-D-glucosamine [inside]
  monosaccharide-transporting ATPase, rxn18397; EC 3.6.3.17; dG'0 -6.3 +/- 0.1 kcal/mol (eQuilibrator); MetaCyc 3.6.3.17-RXN; also called ATP phosphohydrolase (monosaccharide-importing)
H2O [inside] + ATP [inside] + beta-D-Glucosamine [outside] => ADP [inside] + Phosphate [inside] + H+ [inside] + beta-D-Glucosamine [inside]
  monosaccharide-transporting ATPase, rxn18398; EC 3.6.3.17; dG'0 -6.3 +/- 0.1 kcal/mol (eQuilibrator); MetaCyc 3.6.3.17-RXN; also called ATP phosphohydrolase (monosaccharide-importing)
H2O [inside] + ATP [inside] + N-acetyl-alpha-D-glucosamine [outside] => ADP [inside] + Phosphate [inside] + H+ [inside] + N-acetyl-alpha-D-glucosamine [inside]
  monosaccharide-transporting ATPase, rxn18399; EC 3.6.3.17; dG'0 -6.3 +/- 0.1 kcal/mol (eQuilibrator); MetaCyc 3.6.3.17-RXN; also called ATP phosphohydrolase (monosaccharide-importing)
H2O [inside] + ATP [inside] + N-Acetyl-beta-D-galactosamine [outside] => ADP [inside] + Phosphate [inside] + H+ [inside] + N-Acetyl-beta-D-galactosamine [inside]
  monosaccharide-transporting ATPase, rxn18400; EC 3.6.3.17; dG'0 -6.3 +/- 0.1 kcal/mol (eQuilibrator); MetaCyc 3.6.3.17-RXN; also called ATP phosphohydrolase (monosaccharide-importing)
H2O [inside] + ATP [inside] + beta-D-Mannose [outside] => ADP [inside] + Phosphate [inside] + H+ [inside] + beta-D-Mannose [inside]
  monosaccharide-transporting ATPase, rxn18401; EC 3.6.3.17; dG'0 -6.3 +/- 0.1 kcal/mol (eQuilibrator); MetaCyc 3.6.3.17-RXN; also called ATP phosphohydrolase (monosaccharide-importing)
H2O [inside] + ATP [inside] + 5-chloro-5-deoxy-D-ribose [outside] => ADP [inside] + Phosphate [inside] + H+ [inside] + 5-chloro-5-deoxy-D-ribose [inside]
  monosaccharide-transporting ATPase, rxn18402; EC 3.6.3.17; dG'0 -6.3 +/- 0.1 kcal/mol (eQuilibrator); MetaCyc 3.6.3.17-RXN; also called ATP phosphohydrolase (monosaccharide-importing)
H2O [inside] + ATP [inside] + 5-chloro-5-deoxy-D-ribono-gamma-lactone [outside] => ADP [inside] + Phosphate [inside] + H+ [inside] + 5-chloro-5-deoxy-D-ribono-gamma-lactone [inside]
  monosaccharide-transporting ATPase, rxn18403; EC 3.6.3.17; dG'0 -6.3 +/- 0.1 kcal/mol (eQuilibrator); MetaCyc 3.6.3.17-RXN; also called ATP phosphohydrolase (monosaccharide-importing)
H2O [inside] + ATP [inside] + 1,6-Anhydro-beta-D-glucose [outside] => ADP [inside] + Phosphate [inside] + H+ [inside] + 1,6-Anhydro-beta-D-glucose [inside]
  monosaccharide-transporting ATPase, rxn18404; EC 3.6.3.17; dG'0 -6.3 +/- 0.1 kcal/mol (eQuilibrator); MetaCyc 3.6.3.17-RXN; also called ATP phosphohydrolase (monosaccharide-importing)
H2O [inside] + ATP [inside] + 2,3,6-trideoxy-L-threo-hexose [outside] => ADP [inside] + Phosphate [inside] + H+ [inside] + 2,3,6-trideoxy-L-threo-hexose [inside]
  monosaccharide-transporting ATPase, rxn18405; EC 3.6.3.17; dG'0 -6.3 +/- 0.1 kcal/mol (eQuilibrator); MetaCyc 3.6.3.17-RXN; also called ATP phosphohydrolase (monosaccharide-importing)
H2O [inside] + ATP [inside] + beta-D-Fucose [outside] => ADP [inside] + Phosphate [inside] + H+ [inside] + beta-D-Fucose [inside]
  monosaccharide-transporting ATPase, rxn18406; EC 3.6.3.17; dG'0 -6.3 +/- 0.1 kcal/mol (eQuilibrator); MetaCyc 3.6.3.17-RXN; also called ATP phosphohydrolase (monosaccharide-importing)
H2O [inside] + ATP [inside] + L-Galactose [outside] => ADP [inside] + Phosphate [inside] + H+ [inside] + L-Galactose [inside]
  monosaccharide-transporting ATPase, rxn18407; EC 3.6.3.17; dG'0 -6.3 +/- 0.1 kcal/mol (eQuilibrator); MetaCyc 3.6.3.17-RXN; also called ATP phosphohydrolase (monosaccharide-importing)
H2O [inside] + ATP [inside] + 3,6-anhydro-alpha-L-galactopyranose [outside] => ADP [inside] + Phosphate [inside] + H+ [inside] + 3,6-anhydro-alpha-L-galactopyranose [inside]
  monosaccharide-transporting ATPase, rxn18408; EC 3.6.3.17; dG'0 -6.3 +/- 0.1 kcal/mol (eQuilibrator); MetaCyc 3.6.3.17-RXN; also called ATP phosphohydrolase (monosaccharide-importing)
H2O [inside] + ATP [inside] + N-acetyl-alphaD-mannosamine [outside] => ADP [inside] + Phosphate [inside] + H+ [inside] + N-acetyl-alphaD-mannosamine [inside]
  monosaccharide-transporting ATPase, rxn18409; EC 3.6.3.17; dG'0 -6.3 +/- 0.1 kcal/mol (eQuilibrator); MetaCyc 3.6.3.17-RXN; also called ATP phosphohydrolase (monosaccharide-importing)
H2O [inside] + ATP [inside] + alpha-D-Mannose [outside] => ADP [inside] + Phosphate [inside] + H+ [inside] + alpha-D-Mannose [inside]
  monosaccharide-transporting ATPase, rxn18410; EC 3.6.3.17; dG'0 -6.3 +/- 0.1 kcal/mol (eQuilibrator); MetaCyc 3.6.3.17-RXN; also called ATP phosphohydrolase (monosaccharide-importing)
H2O [inside] + ATP [inside] + 4-O-methyl-alpha-D-glucuronate [outside] => ADP [inside] + Phosphate [inside] + H+ [inside] + 4-O-methyl-alpha-D-glucuronate [inside]
  monosaccharide-transporting ATPase, rxn18411; EC 3.6.3.17; dG'0 -6.3 +/- 0.1 kcal/mol (eQuilibrator); MetaCyc 3.6.3.17-RXN; also called ATP phosphohydrolase (monosaccharide-importing)
H2O [inside] + ATP [inside] + D-Rhamnose [outside] => ADP [inside] + Phosphate [inside] + H+ [inside] + D-Rhamnose [inside]
  monosaccharide-transporting ATPase, rxn18412; EC 3.6.3.17; dG'0 -6.3 +/- 0.1 kcal/mol (eQuilibrator); MetaCyc 3.6.3.17-RXN; also called ATP phosphohydrolase (monosaccharide-importing)
H2O [inside] + ATP [inside] + 3-acetamido-3,6-dideoxy-alpha-D-galactopyranose [outside] => ADP [inside] + Phosphate [inside] + H+ [inside] + 3-acetamido-3,6-dideoxy-alpha-D-galactopyranose [inside]
  monosaccharide-transporting ATPase, rxn18413; EC 3.6.3.17; dG'0 -6.3 +/- 0.1 kcal/mol (eQuilibrator); MetaCyc 3.6.3.17-RXN; also called ATP phosphohydrolase (monosaccharide-importing)
H2O [inside] + ATP [inside] + L-oleandrose [outside] => ADP [inside] + Phosphate [inside] + H+ [inside] + L-oleandrose [inside]
  monosaccharide-transporting ATPase, rxn18414; EC 3.6.3.17; dG'0 -6.3 +/- 0.1 kcal/mol (eQuilibrator); MetaCyc 3.6.3.17-RXN; also called ATP phosphohydrolase (monosaccharide-importing)
H2O [inside] + ATP [inside] + D-oliose [outside] => ADP [inside] + Phosphate [inside] + H+ [inside] + D-oliose [inside]
  monosaccharide-transporting ATPase, rxn18415; EC 3.6.3.17; dG'0 -6.3 +/- 0.1 kcal/mol (eQuilibrator); MetaCyc 3.6.3.17-RXN; also called ATP phosphohydrolase (monosaccharide-importing)
H2O [inside] + ATP [inside] + 3-Amino-2,3,6-trideoxy-L-lyxo-hexose [outside] => ADP [inside] + Phosphate [inside] + H+ [inside] + 3-Amino-2,3,6-trideoxy-L-lyxo-hexose [inside]
  monosaccharide-transporting ATPase, rxn18416; EC 3.6.3.17; dG'0 -6.3 +/- 0.1 kcal/mol (eQuilibrator); MetaCyc 3.6.3.17-RXN; also called ATP phosphohydrolase (monosaccharide-importing)
H2O [inside] + ATP [inside] + alpha-D-fucopyranose [outside] => ADP [inside] + Phosphate [inside] + H+ [inside] + alpha-D-fucopyranose [inside]
  monosaccharide-transporting ATPase, rxn18417; EC 3.6.3.17; dG'0 -6.3 +/- 0.1 kcal/mol (eQuilibrator); MetaCyc 3.6.3.17-RXN; also called ATP phosphohydrolase (monosaccharide-importing)
H2O [inside] + ATP [inside] + alpha-D-Lyxose [outside] => ADP [inside] + Phosphate [inside] + H+ [inside] + alpha-D-Lyxose [inside]
  monosaccharide-transporting ATPase, rxn18418; EC 3.6.3.17; dG'0 -6.3 +/- 0.1 kcal/mol (eQuilibrator); MetaCyc 3.6.3.17-RXN; also called ATP phosphohydrolase (monosaccharide-importing)
H2O [inside] + ATP [inside] + N-Acetyl-D-chondrosamine [outside] => ADP [inside] + Phosphate [inside] + H+ [inside] + N-Acetyl-D-chondrosamine [inside]
  monosaccharide-transporting ATPase, rxn18419; EC 3.6.3.17; dG'0 -6.3 +/- 0.1 kcal/mol (eQuilibrator); MetaCyc 3.6.3.17-RXN; also called ATP phosphohydrolase (monosaccharide-importing)
H2O [inside] + ATP [inside] + L-Glucose [outside] => ADP [inside] + Phosphate [inside] + H+ [inside] + L-Glucose [inside]
  monosaccharide-transporting ATPase, rxn18420; EC 3.6.3.17; dG'0 -6.3 +/- 0.1 kcal/mol (eQuilibrator); MetaCyc 3.6.3.17-RXN; also called ATP phosphohydrolase (monosaccharide-importing)
H2O [inside] + ATP [inside] + 2-Deoxy-D-galactose [outside] => ADP [inside] + Phosphate [inside] + H+ [inside] + 2-Deoxy-D-galactose [inside]
  monosaccharide-transporting ATPase, rxn18421; EC 3.6.3.17; dG'0 -6.3 +/- 0.1 kcal/mol (eQuilibrator); MetaCyc 3.6.3.17-RXN; also called ATP phosphohydrolase (monosaccharide-importing)
H2O [inside] + ATP [inside] + L-ribose [outside] => ADP [inside] + Phosphate [inside] + H+ [inside] + L-ribose [inside]
  monosaccharide-transporting ATPase, rxn18422; EC 3.6.3.17; dG'0 -6.3 +/- 0.1 kcal/mol (eQuilibrator); MetaCyc 3.6.3.17-RXN; also called ATP phosphohydrolase (monosaccharide-importing)
H2O [inside] + ATP [inside] + N-Acetyl-D-galactosamine 1-phosphate [outside] => ADP [inside] + Phosphate [inside] + H+ [inside] + N-Acetyl-D-galactosamine 1-phosphate [inside]
  monosaccharide-transporting ATPase, rxn18423; EC 3.6.3.17; dG'0 -6.3 +/- 0.1 kcal/mol (eQuilibrator); MetaCyc 3.6.3.17-RXN; also called ATP phosphohydrolase (monosaccharide-importing)
H2O [inside] + ATP [inside] + 3,6-anhydrogalactofuranose [outside] => ADP [inside] + Phosphate [inside] + H+ [inside] + 3,6-anhydrogalactofuranose [inside]
  monosaccharide-transporting ATPase, rxn18424; EC 3.6.3.17; dG'0 -6.3 +/- 0.1 kcal/mol (eQuilibrator); MetaCyc 3.6.3.17-RXN; also called ATP phosphohydrolase (monosaccharide-importing)
H2O [inside] + ATP [inside] + Colitose [outside] => ADP [inside] + Phosphate [inside] + H+ [inside] + Colitose [inside]
  monosaccharide-transporting ATPase, rxn18425; EC 3.6.3.17; dG'0 -6.3 +/- 0.1 kcal/mol (eQuilibrator); MetaCyc 3.6.3.17-RXN; also called ATP phosphohydrolase (monosaccharide-importing)
H2O [inside] + ATP [inside] + Abequose [outside] => ADP [inside] + Phosphate [inside] + H+ [inside] + Abequose [inside]
  monosaccharide-transporting ATPase, rxn18426; EC 3.6.3.17; dG'0 -6.3 +/- 0.1 kcal/mol (eQuilibrator); MetaCyc 3.6.3.17-RXN; also called ATP phosphohydrolase (monosaccharide-importing)
H2O [inside] + ATP [inside] + tyvelose [outside] => ADP [inside] + Phosphate [inside] + H+ [inside] + tyvelose [inside]
  monosaccharide-transporting ATPase, rxn18427; EC 3.6.3.17; dG'0 -6.3 +/- 0.1 kcal/mol (eQuilibrator); MetaCyc 3.6.3.17-RXN; also called ATP phosphohydrolase (monosaccharide-importing)
H2O [inside] + ATP [inside] + 3,6-dideoxy-L-arabino-hexose [outside] => ADP [inside] + Phosphate [inside] + H+ [inside] + 3,6-dideoxy-L-arabino-hexose [inside]
  monosaccharide-transporting ATPase, rxn18428; EC 3.6.3.17; dG'0 -6.3 +/- 0.1 kcal/mol (eQuilibrator); MetaCyc 3.6.3.17-RXN; also called ATP phosphohydrolase (monosaccharide-importing)
H2O [inside] + ATP [inside] + (3,6-dideoxy-4-C-(1-hydroxyethyl)-D-xylo-hexose [outside] => ADP [inside] + Phosphate [inside] + H+ [inside] + (3,6-dideoxy-4-C-(1-hydroxyethyl)-D-xylo-hexose [inside]
  monosaccharide-transporting ATPase, rxn18429; EC 3.6.3.17; dG'0 -6.3 +/- 0.1 kcal/mol (eQuilibrator); MetaCyc 3.6.3.17-RXN; also called ATP phosphohydrolase (monosaccharide-importing)
H2O [inside] + ATP [inside] + yersiniose B [outside] => ADP [inside] + Phosphate [inside] + H+ [inside] + yersiniose B [inside]
  monosaccharide-transporting ATPase, rxn18430; EC 3.6.3.17; dG'0 -6.3 +/- 0.1 kcal/mol (eQuilibrator); MetaCyc 3.6.3.17-RXN; also called ATP phosphohydrolase (monosaccharide-importing)
H2O [inside] + ATP [inside] + 3,6-dideoxy-D-ribo-hexose [outside] => ADP [inside] + Phosphate [inside] + H+ [inside] + 3,6-dideoxy-D-ribo-hexose [inside]
  monosaccharide-transporting ATPase, rxn18431; EC 3.6.3.17; dG'0 -6.3 +/- 0.1 kcal/mol (eQuilibrator); MetaCyc 3.6.3.17-RXN; also called ATP phosphohydrolase (monosaccharide-importing)
H2O [inside] + ATP [inside] + L-Sorbose [outside] => ADP [inside] + Phosphate [inside] + H+ [inside] + L-Sorbose [inside]
  monosaccharide-transporting ATPase, rxn18432; EC 3.6.3.17; dG'0 -6.3 +/- 0.1 kcal/mol (eQuilibrator); MetaCyc 3.6.3.17-RXN; also called ATP phosphohydrolase (monosaccharide-importing)
H2O [inside] + ATP [inside] + Sorbose [outside] => ADP [inside] + Phosphate [inside] + H+ [inside] + Sorbose [inside]
  monosaccharide-transporting ATPase, rxn18433; EC 3.6.3.17; dG'0 -6.3 +/- 0.1 kcal/mol (eQuilibrator); MetaCyc 3.6.3.17-RXN; also called ATP phosphohydrolase (monosaccharide-importing)
H2O [inside] + ATP [inside] + beta-L-fucopyranose [outside] => ADP [inside] + Phosphate [inside] + H+ [inside] + beta-L-fucopyranose [inside]
  monosaccharide-transporting ATPase, rxn18434; EC 3.6.3.17; dG'0 -6.3 +/- 0.1 kcal/mol (eQuilibrator); MetaCyc 3.6.3.17-RXN; also called ATP phosphohydrolase (monosaccharide-importing)